Organism: Listeria welshimeri serovar 6b (strain ATCC 35897 / DSM 20650 / CCUG 15529 / CIP 8149 / NCTC 11857 / SLCC 5334 / V8)

Sub-pathway: D-glyceraldehyde 3-phosphate and glycerone phosphate from D-glucose
Step 2 of 4: Glucose-6-phosphate isomerase, gene pgi (lwe2316), UniProt A0AL52, EC 5.3.1.9
  alpha-D-glucose 6-phosphate = beta-D-fructose 6-phosphate [RHEA:11816]
  Location: Cytoplasm
  Function: Catalyzes the reversible isomerization of glucose-6-phosphate to fructose-6-phosphate.
  Evidence for the pathway: by sequence model
Step 3 of 4: ATP-dependent 6-phosphofructokinase, gene pfkA (lwe1584), UniProt A0AJ20, EC 2.7.1.11
  beta-D-fructose 6-phosphate + ATP = beta-D-fructose 1,6-bisphosphate + ADP + H(+) [RHEA:16109]
  Cofactors: Mg(2+)
  Regulation: Allosterically activated by ADP and other diphosphonucleosides, and allosterically inhibited by phosphoenolpyruvate.
  Location: Cytoplasm
  Evidence for the pathway: by sequence model

Sub-pathway: pyruvate from D-glyceraldehyde 3-phosphate
Step 2 of 5: Phosphoglycerate kinase, gene pgk (lwe2406), UniProt A0ALE2, EC 2.7.2.3
  (2R)-3-phosphoglycerate + ATP = (2R)-3-phospho-glyceroyl phosphate + ADP [RHEA:14801]
  Location: Cytoplasm
  Evidence for the pathway: by sequence model
Step 3 of 5: 2,3-bisphosphoglycerate-dependent phosphoglycerate mutase, gene gpmA (lwe2222), UniProt A0AKV8, EC 5.4.2.11
  (2R)-2-phosphoglycerate = (2R)-3-phosphoglycerate [RHEA:15901]
  Evidence for the pathway: by sequence model
Step 3 of 5: 2,3-bisphosphoglycerate-independent phosphoglycerate mutase, gene gpmI (lwe2404), UniProt A0ALE0, EC 5.4.2.12
  (2R)-2-phosphoglycerate = (2R)-3-phosphoglycerate [RHEA:15901]
  Cofactors: Mn(2+)
  Evidence for the pathway: by sequence model
Step 4 of 5: Enolase, gene eno (lwe2403), UniProt A0ALD9, EC 4.2.1.11
  (2R)-2-phosphoglycerate = phosphoenolpyruvate + H2O [RHEA:10164]
  Cofactors: Mg(2+)
  Location: Cytoplasm. Secreted. Cell surface
  Function: Catalyzes the reversible conversion of 2-phosphoglycerate (2-PG) into phosphoenolpyruvate (PEP). It is essential for the degradation of carbohydrates via glycolysis.
  Evidence for the pathway: by sequence model

Pathway: glycolysis (carbohydrate degradation) in Listeria welshimeri serovar 6b (strain ATCC 35897 / DSM 20650 / CCUG 15529 / CIP 8149 / NCTC 11857 / SLCC 5334 / V8).
